A compound

Properties:
- Sequence: Leu Phe Val Val The Leu Val Gly
- Type: Peptide
- Organism: Enterococcus faecalis plasmid pAD1 [EFA:EFA0005.1]

Pathways:
- Quorum sensing (map02024)

This compound is iAD1.
KEGG compound C21229

Cross-references:
- PubChem: 316933510
